PLCB3
Type: protein
Organism: Homo sapiens
Identifier: Q01970
Protein name: 1-phosphatidylinositol 4,5-bisphosphate phosphodiesterase beta-3

Curated causal relations that act on it:
- GNB/GNG (complex: GNG2, GNB1) up-regulates PLCB3.
  Evidence (PMID 23994464): However, it was later shown that other PLCβ isoforms (particularly PLCβ2 and PLCβ3) can also be directly activated by Gβγ subunits
- MAP3K8 (Mitogen-activated protein kinase kinase kinase 8) up-regulates the activity of PLCB3 by phosphorylation at Ser537 (PSLEPQKsLGDEGLN).
  Evidence (PMID 21868363; Homo sapiens): Additionally, we found that PAR1-induced Ca2+ signals are transduced through Tpl2, which activates phospholipase Cβ3 by phosphorylation at Ser537. These findings raised the question whether Tpl2, which phosphorylates PLCbeta 3 at Ser537 (this report) regulates Ca 2+ signaling in thrombin stimulated cells through phosphorylation of PLCbeta 3 at this site.
- PRKACA (cAMP-dependent protein kinase catalytic subunit alpha) down-regulates PLCB3 by phosphorylation at Ser1105 (LDRKRHNsISEAKMR).
  Evidence (PMID 10893237; Homo sapiens): These data indicate that pkc and pka act similarly in that they inhibit galpha(q)-stimulated plcbeta(3) as a result of phosphorylation of ser(1105).
- PRKCA (Protein kinase C alpha type) down-regulates PLCB3 by phosphorylation at Ser1105 (LDRKRHNsISEAKMR).
  Evidence (PMID 9660757; Homo sapiens): These data establish that direct phosphorylation by pka of ser1105 in the putative g-box of plcbeta3 inhibits galphaq-stimulated plcbeta3 activity.
- PRKG1 (cGMP-dependent protein kinase 1) down-regulates the activity of PLCB3 by phosphorylation at Ser1105 (LDRKRHNsISEAKMR), Ser26 (VETLRRGsKFIKWDE).
  Evidence (PMID 11278298; Rattus norvegicus, smooth muscle cell): PKG can directly phosphorylate PLC-beta2 and PLC-beta3 in vitro with purified proteins and in vivo with metabolic labeling. Phosphorylation of PLC-beta leads to the inhibition of G-protein-activated PLC-beta3 activity by 50-70% in COS-7 cell transfection assays. By using phosphopeptide mapping and site-directed mutagenesis, we further identified two key phosphorylation sites for the regulation of PLC-beta3 by PKG (Ser(26) and Ser(1105)). Mutation at these two sites (S26A and S1105A) of PLC-beta3 completely blocked the phosphorylation of PLC-beta3 protein catalyzed by PKG.
- PRKG2 (cGMP-dependent protein kinase 2) down-regulates the activity of PLCB3 by phosphorylation at Ser26 (VETLRRGsKFIKWDE), Ser1105 (LDRKRHNsISEAKMR).
  Evidence (PMID 11278298; Rattus norvegicus, smooth muscle cell): PKG can directly phosphorylate PLC-beta2 and PLC-beta3 in vitro with purified proteins and in vivo with metabolic labeling. Phosphorylation of PLC-beta leads to the inhibition of G-protein-activated PLC-beta3 activity by 50-70% in COS-7 cell transfection assays. By using phosphopeptide mapping and site-directed mutagenesis, we further identified two key phosphorylation sites for the regulation of PLC-beta3 by PKG (Ser(26) and Ser(1105)). Mutation at these two sites (S26A and S1105A) of PLC-beta3 completely blocked the phosphorylation of PLC-beta3 protein catalyzed by PKG.
- CAMK2B (Calcium/calmodulin-dependent protein kinase type II subunit beta) acts, with unknown effect, on PLCB3 by phosphorylation at Ser537 (PSLEPQKsLGDEGLN).
  Evidence (PMID 11325525): CaMK II phosphorylated PLCbeta3 but not PLCbeta1 in vitro. Phosphorylation occurred exclusively on 537Ser in the X-Y linker region of PLCbeta3. 537Ser was also phosphorylated in the basal state in cells and phosphorylation was enhanced by ionomycin treatment
- CAMK2G (Calcium/calmodulin-dependent protein kinase type II subunit gamma) acts, with unknown effect, on PLCB3 by phosphorylation at Ser537 (PSLEPQKsLGDEGLN).
  Evidence (PMID 11325525): CaMK II phosphorylated PLCbeta3 but not PLCbeta1 in vitro. Phosphorylation occurred exclusively on 537Ser in the X-Y linker region of PLCbeta3. 537Ser was also phosphorylated in the basal state in cells and phosphorylation was enhanced by ionomycin treatment